A compound

## Properties
- Formula: C20H30O
- Exact mass: 286.2297
- Mol weight: 286.45

## Reactions
- this compound + [Reduced NADPH---hemoprotein reductase] + Oxygen <=> 11-Hydroxyferruginol + [Oxidized NADPH---hemoprotein reductase] + H2O (R11951, EC 1.14.14.60)
- this compound + [Reduced NADPH---hemoprotein reductase] + Oxygen <=> Salviol + [Oxidized NADPH---hemoprotein reductase] + H2O (R11974, EC 1.14.14.62)
- this compound + 2 [Reduced NADPH---hemoprotein reductase] + 2 Oxygen <=> Sugiol + 2 [Oxidized NADPH---hemoprotein reductase] + 3 H2O (R11977, EC 1.14.14.65)
- this compound + 3 [Reduced NADPH---hemoprotein reductase] + 3 Oxygen <=> Pisiferic acid + 3 [Oxidized NADPH---hemoprotein reductase] + 4 H2O (R11989, EC 1.14.14.61)
- Abieta-8,11,13-triene + [Reduced NADPH---hemoprotein reductase] + Oxygen <=> this compound + [Oxidized NADPH---hemoprotein reductase] + H2O (R12652, EC 1.14.14.175)

## Pathways
- Diterpenoid biosynthesis (map00904)
- Biosynthesis of secondary metabolites (map01110)

## Classification
- Lipids > PR  Prenol lipids > PR01 Isoprenoids > PR0104 C20 isoprenoids (diterpenes) > PR010405 Abietane diterpenoids
- Phytochemical compounds > Terpenoids > Diterpenoids (C20) > Abietanes

The compound described above: Ferruginol
KEGG compound C09092
Also called: Abieta-8,11,13-trien-12-ol

## Cross-references
- CAS: 514-62-5
- PubChem: 11284
- ChEBI: 78274
- KNApSAcK: C00003426
- J-GLOBAL: J17.558G
